Pathway figure: Proposed model
Paper: Mesenchymal stem cell-derived extracellular vesicles reduce inflammatory responses to SARS-CoV-2 and Influenza viral proteins via miR-146a/NF-κB pathway. Neni Anggraeni, et al. Sci Rep. 2024;14(NA). PMC11535355, F7
Text mining of the figure suggests these Homo sapiens genes: TRAF6, IRAK1, TNF, IL6

Caption: Proposed model. WJ-EV derived from healthy donors (but not T2DM donors) downregulated inflammatory cytokines and rescued the altered paracrine effects of lung EpiC co-induced by S and HA proteins on lung EC and immune cells via miR-146a targeting TRAF6 and IRAK1 resulted in the downregulation of the NF-κB pathway
